Glutathione
Eriocheir sinensis, Comparative Toxicogenomics Database, MeSH D005978

Effects on cell and tissue processes:
- [cyanoginosin LR affects glutathione metabolic process] which results in increased abundance of Glutathione, in Hepatopancreas (PMID 33977345)
